ABA and GA metabolism and signaling
Regulation of Seed Germination and Abiotic Stresses by Gibberellins and Abscisic Acid. Bhushan Vishal, et al. Front Plant Sci. 2018;9:838. PMC6019495, F1

ABA and GA metabolism and signaling/ABA is synthesized from carotenoids in a series of reactions in the plastids and cytoplasm (top left). ABA is catabolized to form phaseic acid. ABA transport occurs through different transporters, and ABA elicits distinct signaling cascades (in the nucleus and cytoplasm) (bottom left). GA biosynthesis starts from GGDP in the plastid and a portion of it is catabolized to inactive forms (top right). In the GA signaling pathway, GA causes destruction of DELLAs (negative regulator of GA) via the 26S proteasome machinery. The two signaling pathways crosstalk to regulate seed germination and abiotic stresses (bottom right).
